Organism: Cereibacter sphaeroides (strain KD131 / KCTC 12085) (Rhodobacter sphaeroides)

Member: Phosphatidylglycerol--prolipoprotein diacylglyceryl transferase, gene lgt (RSKD131_2978), UniProt B9KS10, EC 2.5.1.145
  L-cysteinyl-[prolipoprotein] + a 1,2-diacyl-sn-glycero-3-phospho-(1'-sn-glycerol) = an S-1,2-diacyl-sn-glyceryl-L-cysteinyl-[prolipoprotein] + sn-glycerol 1-phosphate + H(+) [RHEA:56712]
  Location: Cell inner membrane; Multi-pass membrane protein
  Function: Catalyzes the transfer of the diacylglyceryl group from phosphatidylglycerol to the sulfhydryl group of the N-terminal cysteine of a prolipoprotein, the first step in the formation of mature lipoproteins.
  Evidence for the pathway: by sequence model

Pathway: lipoprotein biosynthesis (diacylglyceryl transfer) (protein modification) in Cereibacter sphaeroides (strain KD131 / KCTC 12085) (Rhodobacter sphaeroides).
